# cg0444 regulon

Organism: Corynebacterium glutamicum ATCC 13032
Source: CoryneRegNet 7

Activated targets (1):
- aceE (cg2466): site aaaactttgcaaa, experimental, PMID 17890844

Repressed targets (57):
Operon starting at cg3048
  - pta (cg3048): site aaaactttgcaaa and aaaactttgcaaa, experimental, PMID 15090522, 20620178
  - ackA (cg3047): experimental, PMID 15090522, 20620178
- mez (cg3335): site cacacttagcaaa and tttgcaaatgttc and ggtgttttgcaaa, experimental + predicted, PMID 15090522, 22261175
Operon starting at cg0445
  - sdhB (cg0447): predicted, PMID 15090522, 19583988
  - sdhCD (cg0445): site gttgcaaacttgt, predicted, PMID 15090522, 19583988
  - sdhA (cg0446): predicted, PMID 15090522, 19583988
  - cg0448: predicted
  - cg4001: predicted
- pyc (cg0791): site caaagtttgcaaa and tttgcaaagttta, experimental + predicted, PMID 15090522, 20620178
Operon starting at cg0949
  - gltA (cg0949): site tttgcaaagtttt and caaactttgctaa, experimental + predicted, PMID 15090522, 20630483, 20620178
  - fkpA (cg0950): predicted, PMID 18285691
- ptsS (cg2925): site aatacttcgcaaa, experimental + predicted, PMID 15090522, 20620178
Operon starting at cg0052
  - cg0054: predicted, PMID 15090522
  - cg0052: site aaagctttgcaac, predicted, PMID 15090522
  - cg0053: predicted, PMID 15090522
- cg0378: site aaaaccttccaaa, predicted, PMID 15090522
Operon starting at cg0737
  - cg0735: predicted
  - cg0736: predicted
  - cg0737: site aaaactttcccaa, predicted, PMID 15090522
- mdh2 (cg0763): site aaaactctgcaga, predicted, PMID 15090522
Operon starting at cg0771
  - cg0770: site attactttgcaaa, predicted, PMID 15090522
  - cg0767: predicted
  - cg0769: predicted
  - cg0768: predicted
Operon starting at cg1037
  - pdxK (cg1041): predicted, PMID 18355281
  - cg1037: site tattgtgactaat, experimental, PMID 18355281
  - ksgA (cg1038): predicted, PMID 18355281
  - cg1040: predicted, PMID 18355281
  - cg1039: predicted, PMID 18355281
Operon starting at cg1817
  - pyrR (cg1817): site gttgcagagtttt, predicted, PMID 15090522
  - pyrB (cg1816): predicted, PMID 15090522
  - pyrC (cg1815): predicted, PMID 15090522
- cg2080: site attgcaaagtttt, predicted, PMID 15090522
Operon starting at cg2837
  - sucD (cg2836): predicted, PMID 15090522
  - sucC (cg2837): site tttgcaaagttta, predicted, PMID 15090522
- ptsG (cg1537): site caaattgtgcaat and aaatttttgccaa, experimental + predicted, PMID 15090522, 20620178
Operon starting at cg1737
  - acn (cg1737): site attcctttgcatc and tttccaaagtcgg, predicted, PMID 15090522
  - cg1738: predicted
- cg2234: site tttgcaaaattat, predicted, PMID 15090522
Operon starting at cg2406
  - ctaE (cg2406): site aaaagtttgcgaa, predicted, PMID 15090522
- cg2766: site ttggcatagtttt, predicted, PMID 15090522
- cg0444: site acaagtttgcaac, experimental, PMID 15090522, 17114251
- fda (cg3068): site aatactttgcaca, predicted, PMID 15090522
- serC (cg0948): site tttgcaaaact, predicted, PMID 15090522
Operon starting at cg0952
  - cg0952: site caatctttgcaaa, experimental, PMID 19028892
  - cg0953: experimental, PMID 19028892
- glgA (cg1268): site attagaaacttta, experimental, PMID 20056699
- aceB (cg2559): site tttgcaaagttct, experimental, PMID 15090522, 20620178
- cysK (cg2833): site taatttcagcaaa, predicted, PMID 17183211
- cg3096: site ataacttttgaaa, experimental, PMID 19041911, 20620178
- cg2079: site aaaactttgcaat, predicted, PMID 15090522
- actA (cg2840): site aaaaatttgaaaa, predicted, PMID 15090522
- aceA (cg2560): site agaactttgcaaa, experimental, PMID 15090522, 20620178
- adhA (cg3107): site agcaatttgccaa and tatttttcgaaat, experimental, PMID 17693518, 17646983
- cg0350: site taaagttagcaaa, experimental, PMID 25876601
- accDA (cg0951): site tttgcaaagattg, predicted, PMID 15090522
- pck (cg3169): site ttttcaaagtatt and tttgcaatgtttg, predicted, PMID 15090522
